Trifarotene (USAN/INN)
KEGG drug D11225
Also called: Aklief (TN)

## Properties
- Formula: C29H33NO4
- Exact mass: 459.2410
- Mol weight: 459.58

## Efficacy
- Anti-acne, Retinoic acid receptor gamma agonist

## Diseases
- Acne vulgaris

## Targets
- NR1B3 (RARG)

## Class
- Vitamin and mineral
- DG01604  Retinol derivative

## Classification
- Anatomical Therapeutic Chemical (ATC) classification > D DERMATOLOGICALS > D10 ANTI-ACNE PREPARATIONS > D10A ANTI-ACNE PREPARATIONS FOR TOPICAL USE > D10AD Retinoids for topical use in acne > D10AD06 Trifarotene
- USP drug classification > Dermatological Agents > Acne and Rosacea Agents > Retinoids > Trifarotene
- Drug groups > Vitamin and mineral > DG01604  Retinol derivative
- Target-based classification of drugs > Nuclear receptors > Thyroid hormone like receptors > Retinoic acid receptor (RAR) > NR1B3 (RARG)
- New drug approvals in the USA [br08319.html] > New molecular entities and new therapeutic biological products
- New drug approvals in the USA, Europe and Japan [br08328.html] > Approval dates by FDA, EMA and PMDA

## Comment
- Retinoid
- Topical treatment of acne vulgaris and lamellar ichthyosis
- ATC code: D10AD06
- Product: D11225<US>

## Cross-references
- CAS: 895542-09-3
- PubChem: 384585203
